A drug group

## Class
- Antibacterial
- DG01447  Aminoglycoside antibiotic

Name of this drug group: Sisomicin
KEGG drug group DG00610

## Members
- D02544  Sisomicin (USAN/INN)
- D02181  Sisomicin sulfate (JAN/USP)

## Comment
- ATC code: J01GB08
